Purine regulon
Vibrio parahaemolyticus RIMD 2210633, RegPrecise 3

Biological process: Purine metabolism
Effector: Guanine; Adenine
Regulator family: RF00167
Regulog: Purine - Vibrionales
Regulator type: RNA regulatory element
Size: 1 genes in 1 operons
Method: comparative genomics reconstruction; positions are relative to the first gene's start codon

Regulated operons:
- add. Element: ATAATCGCAAGCGTT... at -188 (score 68.3). Genes: add (VPA1292): Adenosine deaminase (EC 3.5.4.4).
